Organism: Homo sapiens
Source: CollecTRI2
Regulator class: candidate transcription cofactor
Content: signed links from curated resources and from text mining of abstracts (ExTRI2); counts in brackets are statements of an increase or a decrease

Activated targets (4):
- AKT1 (AKT serine/threonine kinase 1): ExTRI2; PMID 29805303
- MYC (MYC proto-oncogene, bHLH transcription factor): ExTRI2; PMID 37771073
- POU5F1 (POU class 5 homeobox 1): ExTRI2; PMID 10692469
- SOD1 (superoxide dismutase 1): ExTRI2; PMID 29415125

Repressed targets (2):
- C9orf72 (C9orf72-SMCR8 complex subunit): ExTRI2; PMID 29415125
- LEF1 (lymphoid enhancer binding factor 1): ExTRI2; PMID 27811057

Targets with no sign in the literature, given a positive sign by the database's default rules (3):
- CRABP2 (cellular retinoic acid binding protein 2): ExTRI2; PMID 36163055
- G6PD (glucose-6-phosphate dehydrogenase): ExTRI2; PMID 24769394
- TUBA1B (tubulin alpha 1b): ExTRI2; PMID 19185337

Regulator: ELP3 (elongator acetyltransferase complex subunit 3)
